Data on one enzyme class from the literature (BRENDA) (part 9 of 9)
Reaction: Transfers a segment of a (1->4)-alpha-D-glucan chain to a primary hydroxy group in a similar glucan chain

Specific activity (µmol/min/mg):
- 0.2502; Saccharomyces cerevisiae [Swinton 1989]

Organism:
- B [Holmes 1982]
- Gossypium sp. [Chang 1983]
- multiple isoforms; Oryza sativa [Mizuno 1992]
- two isoforms; Solanum tuberosum [Larsson 1996]

Temperature Stability [°C]:
- high thermal tolerance even at boiling temperatures; Thermococcus kodakarensis [Santos 2011]

pH Optimum:
- 7.6 assay at; Triticum monococcum [Wang 2015]

Enzyme: EC 2.4.1.18: 1,4-alpha-glucan branching enzyme.
Names used:
- ORF Rv1326c (in Mycobacterium tuberculosis H37Rv codes for a enzymatically active protein that utilizes amylose as the substrate); Mycobacterium tuberculosis [Garg 2007]
- PH1386; Pyrococcus horikoshii OT3 [Na 2017]
- PhGBE; Pyrococcus horikoshii OT3 [Na 2017]
- PvSBE1; Phaseolus vulgaris [Ito 2004]
- PvSBE2; Phaseolus vulgaris [Ito 2004]
- Q-enzyme; Oryza sativa [Yamanouchi 1992]
- rBEI; Oryza sativa [Akasaka 2009]
- rice branching enzyme I; Oryza sativa [Akasaka 2009]
- RMEBE; Rhodothermus marinus [Yoon 2008]
- RoBE; Rhodothermus marinus [Roussel 2012]
- SBE; Vigna radiata, Sorghum sp., Triticum aestivum, Solanum tuberosum, Zea mays, Arabidopsis thaliana [Ko 2009, Mutisya 2009, Dai 2010, Mukerjea 2013, Li 2015, Brust 2014]
- SBE (starch-branching enzyme); Ipomoea batatas, Phaseolus vulgaris, Arabidopsis thaliana [Hamada 2006, Hamada 2007, Dumez 2006]
- SBE A; Solanum tuberosum [Schwall 2000]
- SBE B; Solanum tuberosum [Schwall 2000]
- SBE I; Triticum monococcum [Wang 2015]
- SBE IIa; Hordeum vulgare [Sun 1998, Regina 2010]
- SBE Iib; Oryza sativa, Hordeum vulgare [Yamanouchi 1992, Sun 1998, Regina 2010]
- SBE-I; Triticum aestivum [Regina 2004, Baga 1999]
- SBE1; Oryza sativa [Chaen 2012]
- SBEI; Sorghum sp. [Mutisya 2009]
- SBEII; Solanum tuberosum [Brummell 2015]
- SBEIIA; Sorghum sp., Zea mays [Mutisya 2009, Li 2015]
- SBEIIB; Sorghum sp., Zea mays [Mutisya 2009, Makhmoudova 2014]
- ScoBE; Synechococcus elongatus [Sawada 2014]
- SmGBE; Streptococcus mutans [Kim 2008]
- starch branching enzyme; Oryza sativa, Arabidopsis thaliana, Hordeum vulgare, Sorghum sp., Triticum aestivum, Zea mays [Mizuno 1992, Yamanouchi 1992, Fisher 1996, Regina 2010, Mutisya 2009, Dai 2010, Nakamura 2014, Li 2015, Brust 2014]
- starch branching enzyme I; Zea mays, Oryza sativa, Triticum monococcum [Gao 1996, Vu 2008, Wang 2015]
- starch branching enzyme II; Oryza sativa, Parachlorella kessleri, Solanum tuberosum [Sawada 2009, Brummell 2015]
- starch branching enzyme IIa; Aegilops tauschii, Zea mays [Rahman 2001, Zhao 2015]
- starch branching enzyme IIb; Zea mays, Triticum aestivum [Gao 1996, Regina 2005, Makhmoudova 2014, Zhao 2015]
- starch branching enzyme SBE I; Hordeum vulgare [Mutisya 2003]
- starch branching enzyme SBE IIb; Sorghum bicolor [Mutisya 2003]
- starch branching enzyme-I; Triticum aestivum [Regina 2004]
- starch-branching enzyme; Vigna radiata [Ko 2008]
- starch-branching enzyme Ia; Zea mays [Yao 2004]
- starch-branching enzyme IIa; Zea mays [Hernandez 2008]
- starch-branching enzyme IIb; Zea mays [Yao 2004]
- starch-branching enzymes IIa; Zea mays, Hordeum vulgare [Gao 1997, Sun 1998]
- starch-branching enzymes IIb; Zea mays, Hordeum vulgare [Gao 1997, Sun 1998]
- starch-branching-enzyme; Solanum tuberosum [Mukerjea 2013]
- TK1436; Thermococcus kodakarensis [Santos 2011]
- TK1436 (encodes a branching enzyme from Thermococcus kodakaraensis belonging to the GH-57 family. The TK1436 protein contains neither alpha-galactosidase nor pullulanase activity.); Thermococcus kodakarensis [Murakami 2006]
- VsbeII; Vigna radiata [Ko 2009]

References:
[Swinton 1989] Swinton, S.J.; Woods, L.F.J. Extraction and purification of a microbial branching enzyme (1989), Food Biotechnol., 3, 197-202.
[Chang 1983] Chang, C.W. Study of alpha-amylase and R-enzyme contaminants in Q-enzyme preparations from cotton leaves (1983), Microchem. J., 28, 363-373.
[Holmes 1982] Holmes, E.; Boyer, C.; Preiss, J. Immunological characterization of Escherichia coli B glycogen synthase and branching enzyme and comparison with enzymes from other bacteria (1982), J. Bacteriol., 151, 1444-1453.
[Regina 2004] Regina, A.; Kosar-Hashemi, B.; Li, Z.; Rampling, L.; Cmiel, M.; Gianibelli, M.C.; Konik-Rose, C.; Larroque, O.; Rahman, S.; Morell, M.K. Multiple isoforms of starch branching enzyme-I in wheat: Lack of the major SBE-I isoform does not alter starch phenotype (2004), Funct. Plant Biol., 31, 591-601.
[Mizuno 1992] Mizuno, K.; Kamura, K.; Arai, Y.; Kawasaki, T.; Shimada, H.; Baba, T. Starch branching enzymes from immature rice seeds (1992), J. Biochem., 112, 643-651.
[Mutisya 2003] Mutisya, J.; Sathish, P.; Sun, C.; Andersson, L.; Ahlandsberg, S.; Baguma, Y.; Palmqvist, S.; Odhiambo, B.; Aman, P.; Jansson, C. Starch branching enzymes in sorghum (Sorghum bicolor) and barley (Hordeum vulgare): comparative analyses of enzyme structure and gene expression (2003), J. Plant Physiol., 160, 921-930.
[Schwall 2000] Schwall, G.P.; Safford, R.; Westcott, R.J.; et al. Production of very-high-amylose potato starch by inhibition of SBE A and SBE B (2000), Nat. Biotechnol., 18, 551-554.
[Yamanouchi 1992] Yamanouchi, H.; Nakamura, Y. Organ specificity of isoforms of starch branching enzyme (Q-enzyme) in rice (1992), Plant Cell Physiol., 33, 985 -991.
[Gao 1996] Gao, M.; Fisher, D.K.; Kim, K.N.; Shannon, J.C.; Guiltinan, M.J. Evolutionary conservation and expression patterns of maize starch branching enzyme I and IIb genes suggests isoform specialization (1996), Plant Mol. Biol., 30, 11223-11232.
[Fisher 1996] Fisher, D.K.; Gao, M.; Kim, K.N.; Boyer, C.D.; Guiltinan, M.J. Two closely related cDNAs encoding starch branching enzyme from Arabidopsis thaliana (1996), Plant Mol. Biol., 30, 97-108.
[Gao 1997] Gao, M.; Fisher, D.K.; Kim, K.N.; Shannon, J.C.; Guiltinan, M.J. Independent genetic control of maize starch-branching enzymes IIa and IIb. Isolation and characterization of a 2a cDNA (1997), Plant Physiol., 114, 69-78.
[Sun 1998] Sun, C.; Sathish, P.; Ahlandsberg, S.; Deiber, A.; Jansson, C. The two genes encoding starch-branching enzymes IIa and IIb are differentially expressed in barley (1998), Plant Physiol., 118, 37-49.
[Rahman 2001] Rahman, S.; Regina, A.; Li, Z.; Mukai, Y.; Yamamoto, M.; Hashemi, B.K.; Abrahams, S.; Morell, M.K. Comparison of starch branching enzyme genes reveals evolutionary relationships among isoforms. Characterisation of a gene for starch branching enzyme IIa from the wheat D genome donor Aegilops tauschii (2001), Plant Physiol., 125, 1314 -1324.
[Yao 2004] Yao, Y.; Thompson, D.B.; Guiltinan, M.J. Maize starch-branching enzyme isoforms and amylopectin structure. In the absence of starch-branching enzyme IIb, the further absence of starch-branching enzyme Ia leads to increased branching (2004), Plant Physiol., 136, 3515-3523.
[Larsson 1996] Larsson, C.T.; Hofvander, P.; Khoshnoodi, J.; Ek, B.; Rask, L.; Larsson, H. Three isoforms of starch synthase and two isoforms of branching enzyme are present in potato tuber starch (1996), Plant Sci., 117, 9-16.
[Ito 2004] Ito, H.; Hamada, S.; Isono, N.; Yoshizaki, T.; Ueno, H.; Yoshimoto, Y.; Takeda, Y.; Matsui, H. Functional characteristics of C-terminal regions of starch-branching enzymes from developing seeds of kidney bean (Phaseolus vulgaris L.) (2004), Plant Sci., 166, 1149-1158.
[Regina 2005] Regina, A.; Kosar-Hashemi, B.; Li, Z.; Pedler, A.; Mukai, Y.; Yamamoto, M.; Gale, K.; Sharp, P.J.; Morell, M.K.; Rahman, S. Starch branching enzyme IIb in wheat is expressed at low levels in the endosperm compared to other cereals and encoded at a non-syntenic locus (2005), Planta, 222, 899-909.
[Baga 1999] Baga, M.; Repellin, A.; Demke, T.; et al. Wheat starch modification through biotechnology. (1999), Starch, 51, 111-116.
[Hamada 2006] Hamada, T.; Kim, S.H.; Shimada, T. Starch-branching enzyme I gene (IbSBEI) from sweet potato (Ipomoea batatas); molecular cloning and expression analysis (2006), Biotechnol. Lett., 28, 1255-1261.
[Murakami 2006] Murakami, T.; Kanai, T.; Takata, H.; Kuriki, T.; Imanaka, T. A novel branching enzyme of the GH-57 family in the hyperthermophilic archaeon Thermococcus kodakaraensis KOD1 (2006), J. Bacteriol., 188, 5915-5924.
[Hamada 2007] Hamada, S.; Ito, H.; Ueno, H.; Takeda, Y.; Matsui, H. The N-terminal region of the starch-branching enzyme from Phaseolus vulgaris L. is essential for optimal catalysis and structural stability (2007), Phytochemistry, 68, 1367-1375.
[Dumez 2006] Dumez, S.; Wattebled, F.; Dauvillee, D.; Delvalle, D.; Planchot, V.; Ball, S.G.; DHulst, C. Mutants of Arabidopsis lacking starch branching enzyme II substitute plastidial starch synthesis by cytoplasmic maltose accumulation (2006), Plant Cell, 18, 2694-2709.
[Garg 2007] Garg, S.K.; Alam, M.S.; Kishan, K.V.; Agrawal, P. Expression and characterization of alpha-(1,4)-glucan branching enzyme Rv1326c of Mycobacterium tuberculosis H37Rv (2007), Protein Expr. Purif., 51, 198-208.
[Hernandez 2008] Hernandez, J.M.; Gaborieau, M.; Castignolles, P.; Gidley, M.J.; Myers, A.M.; Gilbert, R.G. Mechanistic investigation of a starch-branching enzyme using hydrodynamic volume SEC analysis (2008), Biomacromolecules, 9, 954-965.
[Vu 2008] Vu, N.T.; Shimada, H.; Kakuta, Y.; Nakashima, T.; Ida, H.; Omori, T.; Nishi, A.; Satoh, H.; Kimura, M. Biochemical and crystallographic characterization of the starch branching enzyme I (BEI) from Oryza sativa L (2008), Biosci. Biotechnol. Biochem., 72, 2858-2866.
[Akasaka 2009] Akasaka, T.; Vu, N.T.; Chaen, K.; Nishi, A.; Satoh, H.; Ida, H.; Omori, T.; Kimura, M. The action of rice branching enzyme I (BEI) on starches (2009), Biosci. Biotechnol. Biochem., 73, 2516-2518.
[Kim 2008] Kim, E.; Ryu, S.; Bae, H.; Huong, N.; Lee, S. Biochemical characterisation of a glycogen branching enzyme from Streptococcus mutans: Enzymatic modification of starch (2008), Food Chem., 110, 979-984.
[Ko 2009] Ko, Y.T.; Chung, P.S.; Shih, Y.C.; Chang, J.W. Cloning, characterization, and expression of mungbean (Vigna radiata L.) starch branching enzyme II cDNA in Escherichia coli (2009), J. Agric. Food Chem., 57, 871-879.
[Regina 2010] Regina, A.; Kosar-Hashemi, B.; Ling, S.; Li, Z.; Rahman, S.; Morell, M. Control of starch branching in barley defined through differential RNAi suppression of starch branching enzyme IIa and IIb (2010), J. Exp. Bot., 61, 1469-1682.
[Ko 2008] Ko, Y.; Chang, J.; Lai, C.; Chen, M.; Chang, J. Identification of a starch-branching enzyme and coexisting starch biosynthetic enzymes from partially purified mung bean (Vigna radiata L.) fractions (2008), J. Food Biochem., 32, 122-141.
[Yoon 2008] Yoon, S.A.; Ryu, S.I.; Lee, S.B.; Moon, T.W. Purification and characterization of branching specificity of a novel extracellular amylolytic enzyme from marine hyperthermophilic Rhodothermus marinus (2008), J. Microbiol. Biotechnol., 18, 457-464.
[Sawada 2009] Sawada, T.; Francisco, P.B.; Aihara, S.; Utsumi, Y.; Yoshida, M.; Oyama, Y.; Tsuzuki, M.; Satoh, H.; Nakamura, Y. Chlorella starch branching enzyme II (BEII) can complement the function of BEIIb in rice endosperm (2009), Plant Cell Physiol., 50, 1062-1074.
[Mutisya 2009] Mutisya, J.; Sun, C.; Jansson, C. Circadian oscillation of starch branching enzyme gene expression in the sorghum endosperm (2009), Plant Signal. Behav., 4, 871-872.
[Dai 2010] Dai, Z. Activities of enzymes involved in starch synthesis in wheat grains differing in starch content (2010), Russ. J. Plant Physiol., 57, 74-78.
[Chaen 2012] Chaen, K.; Noguchi, J.; Omori, T.; Kakuta, Y.; Kimura, M. Crystal structure of the rice branching enzyme I (BEI) in complex with maltopentaose (2012), Biochem. Biophys. Res. Commun., 424, 508-511.
[Roussel 2012] Roussel, X.; Lancelon-Pin, C.; Vikso-Nielsen, A.; Rolland-Sabate, A.; Grimaud, F.; Potocki-Veronese, G.; Buleon, A.; Putaux, J.L.; DHulst, C. Characterization of substrate and product specificity of the purified recombinant glycogen branching enzyme of Rhodothermus obamensis (2012), Biochim. Biophys. Acta, 1830, 2167-2177.
[Santos 2011] Santos, C.; Tonoli, C.; Trindade, D.; Betzel, C.; Takata, H.; Kuriki, T.; Kanai, T.; Imanaka, T.; Arni, R.; Murakami, M. Structural basis for branching-enzyme activity of glycoside hydrolase family 57: Structure and stability studies of a novel branching enzyme from the hyperthermophilic archaeon Thermococcus kodakaraensis KOD1 (2011), Proteins, 79, 547-557.
[Sawada 2014] Sawada, T.; Nakamura, Y.; Ohdan, T.; Saitoh, A.; Francisco, P.B.; Suzuki, E.; Fujita, N.; Shimonaga, T.; Fujiwara, S.; Tsuzuki, M.; Colleoni, C.; Ball, S. Diversity of reaction characteristics of glucan branching enzymes and the fine structure of alpha-glucan from various sources (2014), Arch. Biochem. Biophys., 562, 9-21.
[Brummell 2015] Brummell, D.A.; Watson, L.M.; Zhou, J.; McKenzie, M.J.; Hallett, I.C.; Simmons, L.; Carpenter, M.; Timmerman-Vaughan, G.M. Overexpression of STARCH BRANCHING ENZYME II increases short-chain branching of amylopectin and alters the physicochemical properties of starch from potato tuber (2015), BMC Biotechnol., 15, 28.
[Mukerjea 2013] Mukerjea, R.; Gray, A.N.; Robyt, J.F. Significant increases in potato starch-synthase and starch-branching-enzyme activities by dilution with buffer containing dithiothreitol and polyvinyl alcohol 50 K (2013), Carbohydr. Res., 367, 25-28.
[Makhmoudova 2014] Makhmoudova, A.; Williams, D.; Brewer, D.; Massey, S.; Patterson, J.; Silva, A.; Vassall, K.A.; Liu, F.; Subedi, S.; Harauz, G.; Siu, K.W.; Tetlow, I.J.; Emes, M.J. Identification of multiple phosphorylation sites on maize endosperm starch branching enzyme IIb, a key enzyme in amylopectin biosynthesis (2014), J. Biol. Chem., 289, 9233-9246.
[Nakamura 2014] Nakamura, Y.; Aihara, S.; Crofts, N.; Sawada, T.; Fujita, N. In vitro studies of enzymatic properties of starch synthases and interactions between starch synthase I and starch branching enzymes from rice (2014), Plant Sci., 224, 1-8.
[Zhao 2015] Zhao, Y.; Li, N.; Li, B.; Li, Z.; Xie, G.; Zhang, J. Reduced expression of starch branching enzyme IIa and IIb in maize endosperm by RNAi constructs greatly increases the amylose content in kernel with nearly normal morphology (2015), Planta, 241, 449-461.
[Li 2015] Li, C.; Wu, A.; Go, R.; Malouf, J.; Turner, M.; Malde, A.; Mark, A.; Gilbert, R. The characterization of modified starch branching enzymes: toward the control of starch chain-length distributions (2015), PLoS ONE, 10, e0125507.
[Brust 2014] Brust, H.; Lehmann, T.; DHulst, C.; Fettke, J. Analysis of the functional interaction of Arabidopsis starch synthase and branching enzyme isoforms reveals that the cooperative action of SSI and BEs results in glucans with polymodal chain length distribution similar to amylopectin (2014), PLoS ONE, 9, e102364.
[Wang 2015] Wang, X.; Ma, J.; Wang, C.; Zhang, L.; Wang, J.; Liu, Y.; Qi, P.; Wei, Y.; Zheng, Y.; Jiang, Q. Characterization of starch branching enzyme I (SBE I) gene in two Triticum monococcum accessions with different starch content (2015), Starch Staerke, 67, 663-672.
[Na 2017] Na, S.; Park, M.; Jo, I.; Cha, J.; Ha, N. Structural basis for the transglycosylase activity of a GH57-type glycogen branching enzyme from Pyrococcus horikoshii (2017), Biochem. Biophys. Res. Commun., 484, 850-856 .